(Gal2Me)1 (Xyl)1
KEGG glycan G08926

[Properties]
  Mass: 326.3
  Composition: (Gal2Me)1 (Xyl)1

[Cross-references]
  CCSD
  GlyTouCan: G46134ZZ
  JCGGDB: JCGG-STR014362
